HRH4
Organism: Homo sapiens
Protein name: Histamine H4 receptor

Ligands in cell-cell communication lists:
CCL16 (C-C motif chemokine 16): listed by CellPhoneDB (via LIANA), CellPhoneDB v5, CellTalkDB, Cellinker (via LIANA), ConnectomeDB2025, Guide to Pharmacology (via LIANA), ICELLNET (via LIANA), ICELLNET v2, LIANA consensus, LRdb, NicheNet v1, NicheNet v2, OmniPath ligrecextra, Qiao 2014, Ramilowski 2015, connectomeDB2020, iTALK; Signaling by Chemokines; ligand-receptor; Chemokine: CC; secreted ligand; literature supported; stimulation; cytokine; PMID 15265943
HDC (Histidine decarboxylase): listed by CellTalkDB, Cellinker (via LIANA), HPMR (via LIANA), LIANA consensus, LRdb, NicheNet v1, NicheNet v2, OmniPath ligrecextra, Pavlicev 2017, iTALK; stimulation; PMID 32196115, 1768863, 10444208, 35378699
Histamine: listed by MEBOCOST, MetaLinksDB; metabolite receptor; metabolite activation; metabolite binding; score 999; PMID 30414378
(-)-Morphine: listed by MetaLinksDB; metabolite binding; score 431
2-Arachidonyl Glycerol ether: listed by MetaLinksDB; metabolite binding; score 205
AGT (Angiotensinogen): listed by NicheNet v1; predicted
ANXA1 (Annexin A1): listed by NicheNet v1; predicted
APLN (Apelin): listed by NicheNet v1; predicted
APP (Amyloid-beta precursor protein): listed by NicheNet v1; predicted
Acetaldehyde: listed by MetaLinksDB; metabolite binding; score 322
Acetylcholine: listed by MetaLinksDB; metabolite activation; score 921
Adenosine: listed by MetaLinksDB; metabolite binding; score 921
Alfentanil: listed by MetaLinksDB; metabolite binding; score 273
Amitriptyline: listed by MetaLinksDB; metabolite binding; score 922
Amoxapine: listed by MetaLinksDB; metabolite binding; score 838
Amphetamine: listed by MetaLinksDB; metabolite binding; score 275
Anandamide: listed by MetaLinksDB; metabolite binding; score 211
C3 (Complement C3): listed by NicheNet v1; predicted
C5 (Complement C5): listed by NicheNet v1; predicted
CCL19 (C-C motif chemokine 19): listed by NicheNet v1; predicted
CCL20 (C-C motif chemokine 20): listed by NicheNet v1; predicted
CCL21 (C-C motif chemokine 21): listed by NicheNet v1; predicted
CCL25 (C-C motif chemokine 25): listed by NicheNet v1; predicted
CCL27 (C-C motif chemokine 27): listed by NicheNet v1; predicted
CCL28 (C-C motif chemokine 28): listed by NicheNet v1; predicted
CCL5 (C-C motif chemokine 5): listed by NicheNet v1; predicted
CORT (Cortistatin): listed by NicheNet v1; predicted
CXCL10 (C-X-C motif chemokine 10): listed by NicheNet v1; predicted
CXCL11 (C-X-C motif chemokine 11): listed by NicheNet v1; predicted
CXCL12 (Stromal cell-derived factor 1): listed by NicheNet v1; predicted
CXCL13 (C-X-C motif chemokine 13): listed by NicheNet v1; predicted
CXCL16 (C-X-C motif chemokine 16): listed by NicheNet v1; predicted
CXCL2 (C-X-C motif chemokine 2): listed by NicheNet v1; predicted
CXCL3 (C-X-C motif chemokine 3): listed by NicheNet v1; predicted
CXCL5 (C-X-C motif chemokine 5): listed by NicheNet v1; predicted
CXCL6 (C-X-C motif chemokine 6): listed by NicheNet v1; predicted
CXCL9 (C-X-C motif chemokine 9): listed by NicheNet v1; predicted
Carvedilol: listed by MetaLinksDB; metabolite binding; score 274
Chlorpromazine: listed by MetaLinksDB; metabolite binding; score 920
Ciprofloxacin: listed by MetaLinksDB; metabolite binding; score 674
Clenbuterol: listed by MetaLinksDB; metabolite binding; score 276
Cyclohexylamine: listed by MetaLinksDB; metabolite binding; score 307
D-Mannose: listed by MetaLinksDB; metabolite binding; score 322
Desipramine: listed by MetaLinksDB; metabolite binding; score 344
Dopamine: listed by MetaLinksDB; metabolite binding; score 930
Doxepin: listed by MetaLinksDB; metabolite binding; score 800
GAL (Galanin peptides): listed by NicheNet v1; predicted
Glycine: listed by MetaLinksDB; metabolite binding; score 283
HEBP1 (Heme-binding protein 1): listed by NicheNet v1; predicted
Hist (made or released through HDC): listed by CellChatDB v2; Histamine signalling; non-protein signaling; PMID 35378699, 10444208
Histamine (made or released through HDC): listed by CellPhoneDB v5; Signaling by Histamine; ligand-receptor
INSL5 (Insulin-like peptide INSL5): listed by NicheNet v1; predicted
KNG1 (Kininogen-1): listed by NicheNet v1; predicted
MG(0:0/20:4(5Z,8Z,11Z,14Z)/0:0): listed by MetaLinksDB; metabolite binding; score 910
NMS (Neuromedin-S): listed by NicheNet v1; predicted
NMU (Neuromedin-U): listed by NicheNet v1; predicted
NPB (Neuropeptide B): listed by NicheNet v1; predicted
NPW (Neuropeptide W): listed by NicheNet v1; predicted
NPY (Pro-neuropeptide Y): listed by NicheNet v1; predicted
Na,Na-Dimethylhistamine: listed by MetaLinksDB; metabolite binding; score 800
Norepinephrine: listed by MetaLinksDB; metabolite binding; score 935
Nortriptyline: listed by MetaLinksDB; metabolite binding; score 286
Oxymetazoline: listed by MetaLinksDB; metabolite binding; score 270
PA(16:0/16:0): listed by MetaLinksDB; metabolite binding; score 322
PDYN (Proenkephalin-B): listed by NicheNet v1; predicted
PE(16:0/16:0): listed by MetaLinksDB; metabolite binding; score 322
PENK (Proenkephalin-A): listed by NicheNet v1; predicted
PF4 (Platelet factor 4): listed by NicheNet v1; predicted
PMCH (Pro-MCH): listed by NicheNet v1; predicted
PNOC (Prepronociceptin): listed by NicheNet v1; predicted
POMC (Pro-opiomelanocortin): listed by NicheNet v1; predicted
PPBP (Platelet basic protein): listed by NicheNet v1; predicted
PPY (Pancreatic polypeptide prohormone): listed by NicheNet v1; predicted
PYY (Peptide YY): listed by NicheNet v1; predicted
Palmitic acid: listed by MetaLinksDB; metabolite binding; score 467; metabolite activation
Polyoxyethylene 40 monostearate: listed by MetaLinksDB; metabolite binding; score 287
Prazosin: listed by MetaLinksDB; metabolite binding; score 366
Prostaglandin E1: listed by MetaLinksDB; metabolite binding; score 271
Prostaglandin E2: listed by MetaLinksDB; metabolite binding; score 928
RLN3 (Relaxin-3): listed by NicheNet v1; predicted
Retinal: listed by MetaLinksDB; metabolite binding; score 322
SAA1 (Serum amyloid A-1 protein): listed by NicheNet v1; predicted
SST (Somatostatin): listed by NicheNet v1; predicted
Serotonin: listed by MetaLinksDB; metabolite binding; score 928
Tamsulosin: listed by MetaLinksDB; metabolite binding; score 325
Thioproperazine: listed by MetaLinksDB; metabolite binding; score 275
Thymidine: listed by MetaLinksDB; metabolite binding; score 205
Trazodone: listed by MetaLinksDB; metabolite binding; score 209
Trehalose: listed by MetaLinksDB; metabolite binding; score 322
Valsartan: listed by MetaLinksDB; metabolite binding; score 417; metabolite activation
beta-Ionone: listed by MetaLinksDB; metabolite binding; score 322